Organism: Escherichia coli (strain SE11)

Sub-pathway: (R)-pantoate from 3-methyl-2-oxobutanoate
Step 1 of 2: 3-methyl-2-oxobutanoate hydroxymethyltransferase, gene panB (ECSE_0134), UniProt B6HZA9, EC 2.1.2.11
  (6R)-5,10-methylene-5,6,7,8-tetrahydrofolate + 3-methyl-2-oxobutanoate + H2O = 2-dehydropantoate + (6S)-5,6,7,8-tetrahydrofolate [RHEA:11824]
  Cofactors: Mg(2+)
  Location: Cytoplasm
  Function: Catalyzes the reversible reaction in which hydroxymethyl group from 5,10-methylenetetrahydrofolate is transferred onto alpha-ketoisovalerate to form ketopantoate.
  Evidence for the pathway: by sequence model

Sub-pathway: beta-alanine from L-aspartate
Step 1 of 1: Aspartate 1-decarboxylase, gene panD (ECSE_0131), UniProt B6HZA6, EC 4.1.1.11
  L-aspartate + H(+) = beta-alanine + CO2 [RHEA:19497]
  Cofactors: pyruvate
  Location: Cytoplasm
  Evidence for the pathway: by sequence model

Sub-pathway: (R)-pantothenate from (R)-pantoate and beta-alanine
Step 1 of 1: Pantothenate synthetase, gene panC (ECSE_0133), UniProt B6HZA8, EC 6.3.2.1
  (R)-pantoate + beta-alanine + ATP = (R)-pantothenate + AMP + diphosphate + H(+) [RHEA:10912]
  Location: Cytoplasm
  Function: Catalyzes the condensation of pantoate with beta-alanine in an ATP-dependent reaction via a pantoyl-adenylate intermediate.
  Evidence for the pathway: by sequence model

Pathway: (R)-pantothenate biosynthesis (cofactor biosynthesis) in Escherichia coli (strain SE11).
